MRPS14 (Homo sapiens): relations recorded in Comparative Toxicogenomics Database
Gene-to-gene relations here were derived automatically, often by joining two papers through a shared chemical. They need not mean that one gene acts on the other.

MRPS14 has its expression controlled by INS [PMID 28628672]; NOG [PMID 27188386].
MRPS14 has its state changed by OGA.
MRPS14 is affected by 3-isobutyl-1-methyl-7H-xanthine [PMID 28628672]; Lactic Acid [PMID 30851411]; Resveratrol [PMID 23557933]; aristolochic acid A [PMID 33212167]; atrazine [PMID 22378314]; bisphenol A [PMID 20678512, 25181051, 33221593]; bisphenol F [PMID 28628672]; cadmium atom [PMID 24376830]; carbamazepine [PMID 25979313]; cobalt dichloride [PMID 19376846]; copper(II) sulfate [PMID 19549813]; dexamethasone [PMID 28628672]; dicrotophos [PMID 28302478]; dorsomorphin [PMID 27188386]; enzyme inhibitor [PMID 23301498]; hydrogen peroxide [PMID 18951874]; indometacin [PMID 28628672]; lipopolysaccharide [PMID 31059760]; methylmercury chloride [PMID 23458150, 28001369]; ozone [PMID 35430440]; p-chloromercuribenzoic acid [PMID 26272509, 27188386]; paracetamol [PMID 31059760]; ribonucleotide; tert-butyl hydroperoxide [PMID 15336504]; trichostatin A [PMID 24935251].
MRPS14 is affected by valproic acid [PMID 24935251, 25979313].